Regulon: SAG1808 regulon
Species: Streptococcus agalactiae 2603V/R
Database: RegPrecise 3
Biological process: Sugar utilization
Regulator family: LacI
Regulator locus tag: SAG1808
Regulog: SAG1808 - Streptococcaceae
Regulator type: Transcription factor
Regulation mode: repressor
Size: 5 genes in 1 operons
Method: comparative genomics reconstruction; positions are relative to the first gene's start codon

Regulated operons:
Operon SAG1807-PF00389-SAG1805-SAG1804-SAG1803
  Sites: TGAGTTAACCGTTTAACTTA at -137 (score 6.8); TTAGTTAAACGGTTAACTCA at -48 (score 6.7)
  SAG1807: Conserved hypothetical protein
  PF00389 (SAG1806): D-isomer specific 2-hydroxyacid dehydrogenase, catalytic domain
  SAG1805: Predicted sugar PTS, EIIC component (EC 2.7.1.69), similar to galactitol PTS
  SAG1804: Conserved hypothetical protein
  SAG1803: Predicted carbohydrate kinase, FGGY family, similar to L-xylulose kinase
